MNXR199284: reaction in the MetaNetX namespace

Reaction: trans-4-hydroxycyclohexane-1-carboxylate = cyclohexane-1-carboxylate
Not balanced or not checked.
Compounds:
- trans-4-hydroxycyclohexane-1-carboxylate (MNXM4120; chebi:57906), C7H11O3, charge -1, SMILES O=C([O-])[C@H]1CC[C@H](O)CC1
- cyclohexane-1-carboxylate (MNXM8476; chebi:27804), C7H11O2, charge -1, SMILES O=C([O-])C1CCCCC1

The same reaction in each source database:
- KEGG R13327: Cyclohexane-1-carboxylate <=> trans-4-Hydroxycyclohexanecarboxylate
